Bupivacaine
Mus musculus, Comparative Toxicogenomics Database, MeSH D002045

Bupivacaine results in decreased expression of protein:
- Dnm1l, Hspa12a, Mfn1, Pink1, Ppargc1a, Prkn, Slc2a1, Slc2a4, Tomm20 (PMID 34793778)
- Sphk2, Ythdf1 (PMID 38487884)
- Bcl2 (PMID 31672611)
- Mcl1 (PMID 38316350)

Bupivacaine results in increased expression of protein:
- Bax, H2ax, Xrcc6 (PMID 31672611)
- Casp3, Ldha (PMID 38487884)
- Hpgds (PMID 19359520)

Bupivacaine results in increased expression of mRNA:
- Hpgds, Itgam (PMID 19359520)
- Ppargc1a (PMID 34793778)

Bupivacaine results in increased cleavage of protein:
- Casp3, Casp9 (PMID 38316350)

Bupivacaine results in decreased activity of protein:
- Kcnn2 (PMID 32909839)

Bupivacaine results in increased secretion of protein:
- Ldha (PMID 38316350)

Bupivacaine affects the expression of mRNA:
- Ptgdr (PMID 19359520)

Bupivacaine results in decreased expression of mRNA:
- Sphk2 (PMID 38487884)

Bupivacaine results in decreased methylation of mRNA:
- Sphk2 (PMID 38487884)

Interactions in context:
- 8-dibenzothiophen-4-yl-2-morpholin-4-yl-chromen-4-one promotes the reaction [[Glucose co-treated with Bupivacaine] results in increased expression of BAX protein] (PMID 31672611)
- [Glucose co-treated with Bupivacaine] results in increased expression of BAX protein (PMID 31672611)
- SPHK2 protein inhibits the reaction [Bupivacaine results in increased expression of BAX protein] (PMID 38487884)
- YTHDF1 protein promotes the reaction [SPHK2 protein inhibits the reaction [Bupivacaine results in increased expression of BAX protein]] (PMID 38487884)
- 8-dibenzothiophen-4-yl-2-morpholin-4-yl-chromen-4-one promotes the reaction [[Glucose co-treated with Bupivacaine] results in decreased expression of BCL2 protein] (PMID 31672611)
- [Glucose co-treated with Bupivacaine] results in decreased expression of BCL2 protein (PMID 31672611)
- HSPA12A protein inhibits the reaction [Bupivacaine results in decreased expression of BCL2 protein] (PMID 34793778)
- SPHK2 protein inhibits the reaction [Bupivacaine results in decreased expression of BCL2 protein] (PMID 38487884)
- YTHDF1 protein promotes the reaction [SPHK2 protein inhibits the reaction [Bupivacaine results in decreased expression of BCL2 protein]] (PMID 38487884)
- MCL1 protein promotes the reaction [notoginsenoside R1 inhibits the reaction [Bupivacaine results in increased cleavage of CASP3 protein]] (PMID 38316350)
- notoginsenoside R1 inhibits the reaction [Bupivacaine results in increased cleavage of CASP3 protein] (PMID 38316350)
- SPHK2 protein inhibits the reaction [Bupivacaine results in increased expression of CASP3 protein] (PMID 38487884)
- YTHDF1 protein promotes the reaction [SPHK2 protein inhibits the reaction [Bupivacaine results in increased expression of CASP3 protein]] (PMID 38487884)
- MCL1 protein promotes the reaction [notoginsenoside R1 inhibits the reaction [Bupivacaine results in increased cleavage of CASP9 protein]] (PMID 38316350)
- notoginsenoside R1 inhibits the reaction [Bupivacaine results in increased cleavage of CASP9 protein] (PMID 38316350)
- HSPA12A protein inhibits the reaction [Bupivacaine results in decreased expression of DNM1L protein] (PMID 34793778)
- Glucose promotes the reaction [Bupivacaine results in increased expression of H2AX protein] (PMID 31672611)
- HSPA12A protein inhibits the reaction [Bupivacaine results in decreased expression of MFN1 protein] (PMID 34793778)
- HSPA12A protein inhibits the reaction [Bupivacaine results in decreased expression of PINK1 protein] (PMID 34793778)
- HSPA12A protein inhibits the reaction [Bupivacaine results in decreased expression of PPARGC1A protein] (PMID 34793778)
- HSPA12A protein inhibits the reaction [Bupivacaine results in decreased expression of PRKN protein] (PMID 34793778)
- HSPA12A protein inhibits the reaction [Bupivacaine results in decreased expression of SLC2A1 protein] (PMID 34793778)
- HSPA12A protein inhibits the reaction [Bupivacaine results in decreased expression of SLC2A4 protein] (PMID 34793778)
- HSPA12A protein inhibits the reaction [Bupivacaine results in decreased expression of TOMM20 protein] (PMID 34793778)
- 4-benzhydryloxy-1-(3-(1H-tetrazol-5-yl-)-propyl)piperidine inhibits the reaction [Bupivacaine results in increased expression of ITGAM mRNA] (PMID 19359520)
- KCNN2 protein affects the susceptibility to Bupivacaine (PMID 32909839, 33887967)
- notoginsenoside R1 inhibits the reaction [Bupivacaine results in increased secretion of LDHA protein] (PMID 38316350)
- SPHK2 protein inhibits the reaction [Bupivacaine results in increased expression of LDHA protein] (PMID 38487884)
- Bupivacaine inhibits the reaction [[Desipramine results in decreased activity of SLC6A2 protein] which results in decreased abundance of Norepinephrine] (PMID 16725121)
- 8-dibenzothiophen-4-yl-2-morpholin-4-yl-chromen-4-one inhibits the reaction [[Glucose co-treated with Bupivacaine] results in increased expression of XRCC6 protein] (PMID 31672611)
- [Glucose co-treated with Bupivacaine] results in increased expression of XRCC6 protein (PMID 31672611)
- Glucose inhibits the reaction [Bupivacaine results in increased expression of XRCC6 protein] (PMID 31672611)

Effects on cell and tissue processes:
- 8-dibenzothiophen-4-yl-2-morpholin-4-yl-chromen-4-one promotes the reaction [[Glucose results in increased susceptibility to Bupivacaine] which results in increased apoptotic process], in Ganglia, Spinal, Neurons, Cells, Cultured, Cell Nucleus (PMID 31672611)
- [Glucose results in increased susceptibility to Bupivacaine] which results in increased apoptotic process, in Ganglia, Spinal, Neurons, Cells, Cultured, Cell Nucleus (PMID 31672611)
- Bupivacaine affects ATP metabolic process, in Myoblasts, Cell Line, Intracellular Space (PMID 34793778)
- [Bupivacaine affects ATP metabolic process] which results in decreased abundance of Adenosine Triphosphate, in Myoblasts, Cell Line, Intracellular Space (PMID 34793778)
- HSPA12A protein inhibits the reaction [[Bupivacaine affects ATP metabolic process] which results in decreased abundance of Adenosine Triphosphate], in Myoblasts, Cell Line, Intracellular Space (PMID 34793778)
- 8-dibenzothiophen-4-yl-2-morpholin-4-yl-chromen-4-one promotes the reaction [Glucose promotes the reaction [Bupivacaine results in decreased cellular metabolic process]], in Ganglia, Spinal, Neurons, Cells, Cultured (PMID 31672611)
- Bupivacaine results in decreased cellular metabolic process, in Ganglia, Spinal, Neurons, Cells, Cultured (PMID 31672611)
- Bupivacaine results in decreased cellular metabolic process, in Myoblasts, Cell Line (PMID 34793778)
- Glucose promotes the reaction [Bupivacaine results in decreased cellular metabolic process], in Ganglia, Spinal, Neurons, Cells, Cultured (PMID 31672611)
- [Glucose results in increased susceptibility to Bupivacaine] which results in decreased cellular metabolic process, in Ganglia, Spinal, Neurons, Cells, Cultured (PMID 31672611)
- HSPA12A protein inhibits the reaction [Bupivacaine results in decreased cellular metabolic process], in Myoblasts, Cell Line (PMID 34793778)
- SR18292 inhibits the reaction [HSPA12A protein inhibits the reaction [Bupivacaine results in decreased cellular metabolic process]], in Myoblasts, Cell Line (PMID 34793778)
- 8-dibenzothiophen-4-yl-2-morpholin-4-yl-chromen-4-one promotes the reaction [Glucose promotes the reaction [Bupivacaine results in increased cellular response to DNA damage stimulus]], in Ganglia, Spinal, Neurons, Cells, Cultured, Cell Nucleus (PMID 31672611)
- Bupivacaine results in increased cellular response to DNA damage stimulus, in Ganglia, Spinal, Neurons, Cells, Cultured, Cell Nucleus (PMID 31672611)
- Glucose promotes the reaction [Bupivacaine results in increased cellular response to DNA damage stimulus], in Ganglia, Spinal, Neurons, Cells, Cultured, Cell Nucleus (PMID 31672611)
- [Glucose results in increased susceptibility to Bupivacaine] which results in increased cellular response to DNA damage stimulus, in Ganglia, Spinal, Neurons, Cells, Cultured (PMID 31672611)
- Bupivacaine results in decreased glucose import, in Myoblasts, Cell Line (PMID 34793778)
- HSPA12A protein inhibits the reaction [Bupivacaine results in decreased glucose import], in Myoblasts, Cell Line (PMID 34793778)
- Bupivacaine results in decreased glucose metabolic process, in Myoblasts, Cell Line (PMID 34793778)
- HSPA12A protein inhibits the reaction [Bupivacaine results in decreased glucose metabolic process], in Myoblasts, Cell Line (PMID 34793778)
- Bupivacaine results in decreased glycolytic process, in Breast, Tumor Cells, Cultured (PMID 7787252)
- Bupivacaine results in increased glycolytic process, in Breast, Tumor Cells, Cultured (PMID 7787252)
- Bupivacaine results in decreased heart contraction, in Heart (PMID 33887967)
- KCNN2 protein affects the reaction [Bupivacaine results in decreased heart contraction], in Heart (PMID 33887967)
- Bupivacaine results in decreased mitochondrion, in Myoblasts, Cell Line, Mitochondria (PMID 34793778)
- [Bupivacaine results in decreased mitochondrion] which results in decreased expression of TOMM20 protein, in Myoblasts, Cell Line, Mitochondria (PMID 34793778)
- HSPA12A protein inhibits the reaction [Bupivacaine results in decreased mitochondrion], in Myoblasts, Cell Line, Mitochondria (PMID 34793778)
- HSPA12A protein inhibits the reaction [[Bupivacaine results in decreased mitochondrion] which results in decreased expression of TOMM20 protein], in Myoblasts, Cell Line, Mitochondria (PMID 34793778)
- SR18292 inhibits the reaction [HSPA12A protein inhibits the reaction [Bupivacaine results in decreased mitochondrion]], in Myoblasts, Cell Line, Mitochondria (PMID 34793778)
- Bupivacaine results in decreased mitochondrion organization, in Myoblasts, Cell Line, Mitochondria (PMID 34793778)
- HSPA12A protein inhibits the reaction [Bupivacaine results in decreased mitochondrion organization], in Myoblasts, Cell Line, Mitochondria (PMID 34793778)
- Bupivacaine results in increased necrotic cell death, in Muscle, Skeletal (PMID 34793778)
- Bupivacaine results in increased negative regulation of heart rate, in Heart (PMID 32909839)
- KCNN2 protein affects the reaction [Bupivacaine results in increased negative regulation of heart rate], in Heart (PMID 32909839)
- 2-(4-morpholinyl)-8-phenyl-4H-1-benzopyran-4-one inhibits the reaction [SPHK2 protein inhibits the reaction [Bupivacaine results in increased negative regulation of protein kinase B signaling]], in Ganglia, Spinal, Neurons (PMID 38487884)
- Bupivacaine results in increased negative regulation of protein kinase B signaling, in Ganglia, Spinal, Neurons (PMID 38487884)
- SPHK2 protein inhibits the reaction [Bupivacaine results in increased negative regulation of protein kinase B signaling], in Ganglia, Spinal, Neurons (PMID 38487884)
- Bupivacaine results in increased positive regulation of apoptotic process, in Brain, Hippocampus, Neurons, Cell Line (PMID 38316350)
- Bupivacaine results in increased positive regulation of apoptotic process, in Ganglia, Spinal, Neurons (PMID 38487884)
- notoginsenoside R1 inhibits the reaction [Bupivacaine results in increased positive regulation of apoptotic process], in Brain, Hippocampus, Neurons, Cell Line (PMID 38316350)
- SPHK2 protein inhibits the reaction [Bupivacaine results in increased positive regulation of apoptotic process], in Ganglia, Spinal, Neurons (PMID 38487884)
- YTHDF1 protein promotes the reaction [SPHK2 protein inhibits the reaction [Bupivacaine results in increased positive regulation of apoptotic process]], in Ganglia, Spinal, Neurons (PMID 38487884)
- Bupivacaine results in increased positive regulation of cell death, in Brain, Hippocampus, Neurons, Cell Line (PMID 38316350)
- MCL1 protein promotes the reaction [notoginsenoside R1 inhibits the reaction [Bupivacaine results in increased positive regulation of cell death]], in Brain, Hippocampus, Neurons, Cell Line (PMID 38316350)
- notoginsenoside R1 inhibits the reaction [Bupivacaine results in increased positive regulation of cell death], in Brain, Hippocampus, Neurons, Cell Line (PMID 38316350)
- Bupivacaine results in increased vacuole organization, in Muscle, Skeletal (PMID 34793778)
